Atraid, all-trans retinoic acid-induced differentiation factor (Rattus norvegicus)
============================================================

Lipid-related gene in the LIPID MAPS Proteome Database (LMP013166). Gene ID 298841. UniProt B2RYU3.

Synonyms: RGD1311605;
Map Location: 6q14
GO process: negative regulation of cyclin catabolic process (IEA); negative regulation of osteoblast proliferation (IEA); positive regulation of bone mineralization (IEA); positive regulation of osteoblast differentiation (IEA)
GO component: nuclear envelope (IEA); perinuclear region of cytoplasm (IEA)
Domains: EGF-like, conserved site; Epidermal growth factor-like domain